A compound

Properties:
Formula: C6H8O6
Exact mass: 176.0321
Mol weight: 176.12

Reactions:
Fumonisin B1 + 2 H2O <=> Aminopentol + 2 this compound (R09674, EC 3.1.1.87)

Name of this compound: Propane-1,2,3-tricarboxylate
KEGG compound C19806
Also called: Tricarballylate

Cross-references:
CAS: 99-14-9
PubChem: 135626273
PDB-CCD: TRC[PDBj]
